Pathway figure: Mechanisms of Cyp17a2 in fish oogenesis, oocyte maturation, and ovulationA: Homozygous mutation of cyp17a2 in female tilapia arrested oogenesis due to a significant decrease in serum 17,20Beta-dihydroxy-4-pregnen-3-one (DHP)
Paper: Investigating the molecular mechanisms of oocyte maturation and ovulation in Nile tilapia: A focus on the steroidogenic enzyme Cyp17a2. Lan-Ying Yang, et al. Zool Res. 2024 Nov 18;45(6). PMC11668948, F9
Text mining of the figure suggests these Homo sapiens genes: DPYD, DPYS, PIK3CA, PIK3CB, PIK3CD, PIK3CG, PIK3R3, PIK3R4, PIK3R5, PIK3R6, PIK3R1, PIK3R2, AKT1, AKT2, AKT3

Caption: Potential mechanisms of Cyp17a2 in fish oogenesis, oocyte maturation, and ovulationA: Homozygous mutation of cyp17a2 in female tilapia arrested oogenesis due to a significant decrease in serum 17,20β-dihydroxy-4-pregnen-3-one (DHP). With fish development, ovarian development in cyp17a2 −/− fish showed signs of recovery at 180 days after hatching (dah). However, the absence of DHP and cortisol in cyp17a2 −/− XX fish impaired oocyte maturation and ovulation. Administration of exogenous DHP and cortisol successfully restored oocyte maturation, but mature oocytes remained entrapped within surrounding follicular cells. B: Cyp17a2 expressed in follicular cells catalyzes steroid precursors into DHP, which plays a crucial role in regulating oocyte maturation through the PI3K-Akt signaling pathway. GVBD, germinal vesicle breakdown; PI3K, phosphatidylinositol 3-kinase; Akt, protein kinase B; P, phosphorylation
